RN7SL569P (Homo sapiens): relations recorded in Comparative Toxicogenomics Database

RN7SL569P is affected by bisphenol F [PMID 33476716]; testosterone [PMID 33359661].